MNXR110859: 3-methyl-2-oxobutanoate:ferredoxin oxidoreductase (decarboxylating;CoA-2-methylpropanoylating)

Reaction: 2-methylpropanoyl-CoA + CO2 + 2 a reduced ferredoxin [iron-sulfur] cluster + H(+) = 2 an oxidized ferredoxin [iron-sulfur] cluster + CoA + 3-methyl-2-oxobutanoate
Mass and charge balanced.
EC numbers: 1.2.7.7 (3-methyl-2-oxobutanoate dehydrogenase (ferredoxin))

The same reaction in each source database:
- KEGG R07160 (3-methyl-2-oxobutanoate:ferredoxin oxidoreductase (decarboxylating;CoA-2-methylpropanoylating)): 3-Methyl-2-oxobutanoic acid + CoA + 2 Oxidized ferredoxin <=> 2-Methylpropanoyl-CoA + CO2 + 2 Reduced ferredoxin + H+
- MetaCyc 1.2.7.7-RXN: 3-methyl-2-oxobutanoate + coenzyme A + 2 an oxidized ferredoxin [iron-sulfur] cluster <=> isobutanoyl-CoA + CO2 + 2 a reduced ferredoxin [iron-sulfur] cluster + H+
- ModelSEED rxn13962 (3-methyl-2-oxobutanoate:ferredoxin oxidoreductase (decarboxylating;CoA-2-methylpropanoylating); 3-methyl-2-oxobutanoate:ferredoxin oxidoreductase(decarboxylating; CoA-2-methylpropanoylating); R07160): CoA + 3-Methyl-2-oxobutanoate + 2 Oxidizedferredoxin = CO2 + H+ + Isobutyryl-CoA + 2 Reducedferredoxin
